A KEGG ortholog group

[Reactions catalysed]
* (2E,6E)-Farnesol + NADP+ <=> 2-trans,6-trans-Farnesal + NADPH + H+ (R03264)

[Pathways]
* Terpenoid backbone biosynthesis (map00900)
* Insect hormone biosynthesis (map00981)
* Metabolic pathways (map01100)
* Biosynthesis of secondary metabolites (map01110)

[Modules]
* Juvenile hormone biosynthesis, insects, farnesyl-PP => juvenile hormone III (M01047)

[Functional classification]
* Enzymes > 1. Oxidoreductases > 1.1  Acting on the CH-OH group of donors > 1.1.1  With NAD+ or NADP+ as acceptor > 1.1.1.216  farnesol dehydrogenase (NADP+)

The ortholog described above: NADP+-dependent farnesol dehydrogenase
KEGG ortholog K15890
Symbol: FOHSDR
EC: 1.1.1.216

[Genes in model organisms]
* Drosophila melanogaster (fruit fly): CG10962, Antdh, CG3301, CG40485, CG40486, CG8757, CG9150, CG9360

[Cross-references]
* GO: 0047886

[References]
* Mayoral JG et al. NADP+-dependent farnesol dehydrogenase, a corpora allata enzyme involved in juvenile hormone synthesis. Proc Natl Acad Sci U S A 106:21091-6 (2009) doi:10.1073/pnas.0909938106
